Relations of Homo sapiens POLR2K in Comparative Toxicogenomics Database, through Pathway Commons
Pathway Commons computed the links between genes from records about chemicals. Many just mean that two genes share a chemical or a treatment in the cited papers.

POLR2K has its state changed by AQP7 [PMID 11972053, 32406909]; AQP9 [PMID 11972053, 19341753, 32406909]; AS3MT [PMID 28537708, 32406909]; CTSL [PMID 23968587, 32406909]; GSTO1 [PMID 16930657, 32406909]; PNP [PMID 12928150, 19248796, 32406909]; SLCO1B1 [PMID 16479312, 32406909].
POLR2K is affected by Gold [PMID 25523186]; Lactic Acid [PMID 30851411]; N(alpha)-methyl-L-tryptophan [PMID 31054353]; Selenium [PMID 19244175]; aflatoxin B1 [PMID 27153756]; arsenite(3-) [PMID 32406909]; benzo[a]pyrene diol epoxide I [PMID 19150397]; bis(2-ethylhexyl) phthalate [PMID 31163220]; bisphenol A [PMID 33670352, 34585602]; cobalt dichloride [PMID 19376846]; diuron [PMID 35967413]; doxorubicin [PMID 29803840]; perfluorooctane-1-sulfonic acid [PMID 27153767]; rotenone [PMID 33512557]; sodium arsenite [PMID 28595984, 34032870]; sunitinib [PMID 31533062]; versicolorin A [PMID 32106047].
POLR2K is in a complex with G3BP1.